MNXR131961: reaction in the MetaNetX namespace

Reaction: Hsp104 (MNXM164834) + ADP (MNXM40333) = ADP-Hsp104 (MNXM166900)
Not balanced or not checked.
Compounds:
- Hsp104 (MNXM164834; sabiorkM:28721)
- ADP (MNXM40333; chebi:456216), C10H12N5O10P2, charge -3, SMILES NC1=NC=NC2=C1N=CN2[C@@H]1O[C@H](COP(=O)([O-])OP(=O)([O-])[O-])[C@@H](O)[C@H]1O
- ADP-Hsp104 (MNXM166900; sabiorkM:28722)

The same reaction in each source database:
- SABIO-RK 13341: ADP + Hsp104 = ADP-Hsp104
